FOXD3 (forkhead box D3)
Homo sapiens, CollecTRI2

Regulator class: DNA-binding transcription factor
Content: signed links from curated resources and from text mining of abstracts (ExTRI2); counts in brackets are statements of an increase or a decrease

Activated targets (25):
- CDH1 (cadherin 1): ExTRI2; PMID 28430585
- CXCR4 (C-X-C motif chemokine receptor 4): ExTRI2 (3 up, 0 down); PMID 26205821
- CYFIP2 (cytoplasmic FMR1 interacting protein 2): ExTRI2, TRRUST (2 up, 0 down); PMID 23058321
- ERBB3 (erb-b2 receptor tyrosine kinase 3): ExTRI2 (2 up, 0 down); PMID 23543055, 27391157
- FOXA1 (forkhead box A1): ExTRI2, NTNU Curated (2 up, 0 down); PMID 11891324
- FOXA2 (forkhead box A2): ExTRI2, NTNU Curated (2 up, 0 down); PMID 11891324
- GFAP (glial fibrillary acidic protein): ExTRI2; PMID 27341268
- METTL3 (methyltransferase 3, N6-adenosine-methyltransferase complex catalytic subunit): ExTRI2; PMID 35273176
- MIR26B (microRNA 26b): ExTRI2 (2 up, 0 down); PMID 28203521, 32459973
- MIR335 (microRNA 335): ExTRI2; PMID 36627652
- MIR496 (microRNA 496): ExTRI2 (2 up, 0 down); PMID 28509407
- NANOG (Nanog homeobox): ExTRI2, GEREDB (3 up, 0 down); PMID 16790525, 17211451, 27341268, 35535453
- NDRG1 (N-myc downstream regulated 1): ExTRI2, TRRUST, NTNU Curated (2 up, 0 down); PMID 24269992
- NGFR (nerve growth factor receptor): ExTRI2; PMID 27341268
- NODAL (nodal growth differentiation factor): GEREDB; PMID 17092955
- OLA1P2 (OLA1 pseudogene 2): ExTRI2; PMID 26898989
- PAX3 (paired box 3): ExTRI2 (4 up, 0 down); PMID 26252164
- POU5F1 (POU class 5 homeobox 1): ExTRI2, GEREDB, NTNU Curated (5 up, 0 down); PMID 16790525, 27341268, 35535453
- RARB (retinoic acid receptor beta): ExTRI2, TRRUST (2 up, 0 down); PMID 23058321
- RICTOR (RPTOR independent companion of MTOR complex 2): ExTRI2; PMID 32191537
- SMAD7 (SMAD family member 7): ExTRI2 (2 up, 0 down); PMID 34551139
- SOX10 (SRY-box transcription factor 10): ExTRI2 (2 up, 0 down); PMID 27579714
- SOX2 (SRY-box transcription factor 2): ExTRI2; PMID 27341268
- SPP1 (secreted phosphoprotein 1): ExTRI2, TRRUST, NTNU Curated (3 up, 0 down); PMID 11891324
- TP53 (tumor protein p53): ExTRI2; PMID 31784734

Repressed targets (26):
- ZNF205 (zinc finger protein 205): ExTRI2; PMID 22306510
- IL10 (interleukin 10): ExTRI2, CytReg (2 up, 4 down); PMID 27995618
- GAB2 (GRB2 associated binding protein 2): ExTRI2 (0 up, 2 down); PMID 35178865
- TWIST1 (twist family bHLH transcription factor 1): ExTRI2 (0 up, 3 down); PMID 25061102
- WDR5 (WD repeat domain 5): ExTRI2 (0 up, 3 down); PMID 30703266
- TGFB2 (transforming growth factor beta 2): ExTRI2; PMID 29512773
- SLC25A26 (solute carrier family 25 member 26): ExTRI2 (0 up, 2 down); PMID 30076902
- TYRP1 (tyrosinase related protein 1): ExTRI2; PMID 23729736
- KIT (KIT proto-oncogene, receptor tyrosine kinase): ExTRI2; PMID 37578265
- CDKN1A (cyclin dependent kinase inhibitor 1A): ExTRI2 (1 up, 1 down); PMID 10460485, 21952247
- KCNK2 (potassium two pore domain channel subfamily K member 2): ExTRI2; PMID 31959866
- NFATC3 (nuclear factor of activated T cells 3): ExTRI2; PMID 25378483
- VEGFA (vascular endothelial growth factor A): ExTRI2; PMID 24269992, 26341266
- AKT2 (AKT serine/threonine kinase 2): ExTRI2 (0 up, 2 down); PMID 21952247, 24970808
- DCLK1 (doublecortin like kinase 1): ExTRI2 (0 up, 2 down); PMID 28851816
- BRAF (B-Raf proto-oncogene, serine/threonine kinase): ExTRI2; PMID 25894280
- SCN2A (sodium voltage-gated channel alpha subunit 2): ExTRI2 (0 up, 2 down); PMID 29288635
- MITF (melanocyte inducing transcription factor): ExTRI2, TRRUST, NTNU Curated (0 up, 8 down); PMID 21519923, 19403660, 23729736
- FGF4 (fibroblast growth factor 4): ExTRI2; PMID 12381664
- DCT (dopachrome tautomerase): ExTRI2; PMID 23729736
- NANOS2 (nanos C2HC-type zinc finger 2): ExTRI2; PMID 30146792
- MAPK1 (mitogen-activated protein kinase 1): ExTRI2 (0 up, 2 down); PMID 28430585
- STAT3 (signal transducer and activator of transcription 3): ExTRI2; PMID 35178865
- UBA2 (ubiquitin like modifier activating enzyme 2): ExTRI2; PMID 34539887
- RND3 (Rho family GTPase 3): ExTRI2, TRRUST, NTNU Curated (0 up, 2 down); PMID 21478267, 32232044
- ZNF175 (zinc finger protein 175): ExTRI2, TRRUST, TFactS, GEREDB, NTNU Curated, DoRothEA_A (2 up, 3 down); PMID 19034670

Targets with no sign in the literature, given a positive sign by the database's default rules (22):
- SOX4 (SRY-box transcription factor 4): ExTRI2; PMID 24270162
- FOXM1 (forkhead box M1): ExTRI2; PMID 21952247
- MMP9 (matrix metallopeptidase 9): ExTRI2; PMID 24269992
- SKP2 (S-phase kinase associated protein 2): ExTRI2; PMID 21952247
- PMAIP1 (phorbol-12-myristate-13-acetate-induced protein 1): ExTRI2; PMID 24270162
- MIR199A1 (microRNA 199a-1): ExTRI2; PMID 29512773
- SAFB (scaffold attachment factor B): ExTRI2; PMID 24270162
- GRB2 (growth factor receptor bound protein 2): ExTRI2; PMID 24116161
- PSEN2 (presenilin 2): ExTRI2; PMID 27177724
- CAPN6 (calpain 6): ExTRI2, TRRUST, NTNU Curated; PMID 21255642
- MPV17L (MPV17 mitochondrial inner membrane protein like): ExTRI2; PMID 22306510
- ALB (albumin): ExTRI2; PMID 20008934
- NOS3 (nitric oxide synthase 3): ExTRI2; PMID 29435060
- EZH2 (enhancer of zeste 2 polycomb repressive complex 2 subunit): ExTRI2; PMID 21952247
- BCL2 (BCL2 apoptosis regulator): ExTRI2; PMID 28765546
- AURKA (aurora kinase A): ExTRI2; PMID 29435060
- FOSB (FosB proto-oncogene, AP-1 transcription factor subunit): ExTRI2; PMID 24270162
- SMARCD3 (SWI/SNF related BAF chromatin remodeling complex subunit D3): ExTRI2; PMID 24270162
- CNBP (CCHC-type zinc finger nucleic acid binding protein): GEREDB; PMID 19830785
- BCL6 (BCL6 transcription repressor): ExTRI2; PMID 28765546
- HFE (homeostatic iron regulator): ExTRI2; PMID 9931446
- SOX15 (SRY-box transcription factor 15): ExTRI2; PMID 24270162
